Target: src-related kinase lacking C-terminal regulatory tyrosine and N-terminal myristylation sites
Class: enzyme
Family: Src family
Genes: human SRMS; mouse Srms; rat Srms

Ligands:
- compound 66 [PMID: 21802293] (inhibitor, inhibition; human; PMID 21802293)